CLEC7A: innate immunity interactions
Curated in InnateDB. Organism: Homo sapiens.

- BNIP3 interacts with CLEC7A (physical association). two hybrid, PMID 25416956
- BNIP3L interacts with CLEC7A (physical association). two hybrid, PMID 21516116; two hybrid, PMID 25416956
- CLEC7A interacts with CD37 (physical association). coimmunoprecipitation, B cell, Burkitt lymphoma cell line, PMID 17182550
- CLEC7A interacts with CD63 (physical association). coimmunoprecipitation, immature myeloid dendritic cell, peripheral blood mononuclear cell, PMID 15130945
- CLEC7A interacts with TLR2 (physical association). coimmunoprecipitation, monocyte, peripheral blood, PMID 18373632; affinity chromatography technology, PMID 21899704
- SPI1 interacts with CLEC7A (physical association; CLEC7A dna). chromatin immunoprecipitation assay, monocyte, peripheral blood, PMID 27306059